# (3R)-3-Hydroxy-16-methoxy-1,2-didehydro-2,3-dihydrotabersonine
KEGG compound C21678

## Properties
* Formula: C22H26N2O4
* Exact mass: 382.1893
* Mol weight: 382.45

## Reactions
* 16-Methoxy-2,3-dihydro-3-hydroxytabersonine + Acceptor <=> (3R)-3-Hydroxy-16-methoxy-1,2-didehydro-2,3-dihydrotabersonine + Reduced acceptor (R11777, EC 1.1.99.41)
* 16-Methoxytabersonine + [Reduced NADPH---hemoprotein reductase] + Oxygen <=> (3R)-3-Hydroxy-16-methoxy-1,2-didehydro-2,3-dihydrotabersonine + [Oxidized NADPH---hemoprotein reductase] + H2O (R11810, EC 1.14.14.50)

## Pathways
* Indole alkaloid biosynthesis (map00901)
* Metabolic pathways (map01100)
* Biosynthesis of secondary metabolites (map01110)

## Modules
* Vinblastine biosynthesis, geissoschizine => vinblastine (M00965)

## Cross-references
* PubChem: 350078255
